(+)-camphor biosynthesis

Source: MetaCyc pathway diagram

Processes:
1. geranyl diphosphate => (+)-bornyl-diphosphate
   catalysed by: (+)-bornyl diphosphate synthase (needs or is activated by Mg2+) (inhibited by p-hydroxymercuribenzoate, diisopropyl fluorophosphate)
2. (+)-bornyl-diphosphate + H2O => diphosphate + (+)-borneol
   catalysed by: (+)-bornyl-diphosphate diphosphatase
3. (+)-borneol + NAD+ <=> NADH + (+)-camphor + H+
   catalysed by: (+)-borneol dehydrogenase (inhibited by p-hydroxymercuribenzoate)

Identifier: PWY-6990
